MNXR153564: Ferrichrome reductase

Reaction: 2 deferrichrome + 2 Fe(2+) + riboflavin = 3 H(+) + 4a,5-dihydroriboflavin + 2 Ferrichrome
Mass and charge balanced.
Compounds:
- deferrichrome (MNXM1107427; chebi:90132), C27H45N9O12, charge 0, SMILES CC(=O)N(O)CCC[C@@H]1NC(=O)CNC(=O)CNC(=O)CNC(=O)[C@H](CCCN(O)C(C)=O)NC(=O)[C@H](CCCN(O)C(C)=O)NC1=O
- Fe(2+) (MNXM1370983; chebi:29033), Fe, charge 2, SMILES [Fe+2]
- riboflavin (MNXM270; chebi:57986), C17H19N4O6, charge -1, SMILES CC1=C(C)C=C2C(=C1)N=C1C(=O)[N-]C(=O)N=C1N2C[C@H](O)[C@H](O)[C@H](O)CO
- H(+) (MNXM1; mnx:PROTON), H, charge 1, SMILES [H+]
- 4a,5-dihydroriboflavin (MNXM727501; chebi:8798), C17H22N4O6, charge 0, SMILES CC1=C(C)C=C2C(=C1)NC1C(=O)NC(=O)N=C1N2C[C@H](O)[C@H](O)[C@H](O)CO
- Ferrichrome (MNXM733434; biggM:fecrm), C27H42FeN9O12, charge 0, SMILES CC1=[O+][Fe-3]2345ON1CCC[C@@H]1NC(=O)CNC(=O)CNC(=O)CNC(=O)[C@H](CCCN(O2)C(C)=[O+]3)NC(=O)[C@H](CCCN(O4)C(C)=[O+]5)NC1=O

The same reaction in each source database:
- BiGG FECRMR3 (Ferrichrome reductase): 2 Fe2+ mitochondria + 2 Ferrichrome minus Fe(III) + 2 H+ + Riboflavin C17H20N4O6 = 2 Ferrichrome + Reduced riboflavin
